Relations of Homo sapiens LILRA1 in Comparative Toxicogenomics Database, through Pathway Commons
Gene-to-gene relations here were derived automatically, often by joining two papers through a shared chemical. They need not mean that one gene acts on the other.

LILRA1 has its expression controlled by IFNA1 [PMID 20370541]; IFNA13 [PMID 20370541].
LILRA1 is affected by 4-\{[(5,5,8,8-tetramethyl-5,6,7,8-tetrahydronaphthalen-2-yl)carbonyl]amino\}benzoic acid [PMID 16982809]; CGP 52608 [PMID 28238834]; Rosiglitazone [PMID 16982809]; S-(1,2-dichlorovinyl)-L-cysteine [PMID 35811015]; aflatoxin B1 [PMID 27153756]; benzo[a]pyrene [PMID 27901495]; cadmium atom [PMID 35301059]; lipopolysaccharide [PMID 35811015]; nickel atom [PMID 23195993, 24768652, 25583101]; zidovudine [PMID 20370541].
LILRA1 is in a complex with RORA.